Curated chemical-gene interactions, Comparative Toxicogenomics Database
Organism: Sus scrofa

Effects on cell and tissue processes:
- [Industrial Waste affects vitamin E metabolic process] which results in increased abundance of the compound, in Liver (PMID 21550099)

Compound: alpha-Tocopherol (MeSH D024502)
